Koduru2022 - Lactobacillus fermentum ATCC 14931 (BioModels MODEL2210190004): Propanoate metabolism
Organism: Limosilactobacillus fermentum ATCC 14931
7 reactions and 4 genes.

1. Propionate kinase, EC 2.7.2.1
   ATP + Propionate (n-C3:0) ⇌ ADP + Propanoyl phosphate  (cytoplasm)
   Genes: COBRAProtein51 [HMPREF0511_RS04980]

2. Phosphate acetyltransferase, EC 2.3.1.8
   Phosphate + Propanoyl-CoA ⇌ CoA + Propanoyl phosphate  (cytoplasm)
   Genes: COBRAProtein445 [HMPREF0511_RS04255]

3. 1,3-propanediol dehydrogenase, EC 1.1.1.202
   Propane-1,3-diol + NAD+ ⇌ 3-Hydroxypropanal + H+ + NADH  (cytoplasm)
   Genes: COBRAProtein421 [HMPREF0511_RS02100]

4. 2 oxobutanoyl coa phosphotransacetylation
   2 Methylbutanoyl CoA + Phosphate → 2 methylbutanoyl p + CoA  (cytoplasm)
   Genes: COBRAProtein445 [HMPREF0511_RS04255]

5. isovaleryl coa phosphotransacetylation
   Isovaleryl_CoA + Phosphate → CoA + isovaleryl_phosphate  (cytoplasm)
   Genes: COBRAProtein445 [HMPREF0511_RS04255]

6. isobutyryl phosphotransacetylase
   Isobutyryl_CoA + Phosphate → CoA + isobutyryl_phosphate  (cytoplasm)
   Genes: COBRAProtein445 [HMPREF0511_RS04255]

7. Methylmalonyl-CoA epimerase, EC 5.1.99.1
   (S)-Methylmalonyl-CoA ⇌ (R)-Methylmalonyl-CoA  (cytoplasm)
   Genes: COBRAProtein510 [HMPREF0511_RS04650]

Genes: COBRAProtein51, COBRAProtein421, COBRAProtein445, COBRAProtein510